MNXR165664: CCA tRNA nucleotidyltransferase

Reaction: a tRNA precursor + 2 CTP + ATP = a tRNA with a 3' CCA end + 3 diphosphate
Not balanced or not checked.
Compounds:
- a tRNA precursor (MNXM1090134; rheaG:10465)
- CTP (MNXM1103718; chebi:37563), C9H12N3O14P3, charge -4, SMILES NC1=NC(=O)N([C@@H]2O[C@H](COP(=O)([O-])OP(=O)([O-])OP(=O)([O-])[O-])[C@@H](O)[C@H]2O)C=C1
- ATP (MNXM3; chebi:30616), C10H12N5O13P3, charge -4, SMILES NC1=NC=NC2=C1N=CN2[C@@H]1O[C@H](COP(=O)([O-])OP(=O)([O-])OP(=O)([O-])[O-])[C@@H](O)[C@H]1O
- a tRNA with a 3' CCA end (MNXM1090135; rheaG:10468)
- diphosphate (MNXM11; chebi:33019), HO7P2, charge -3, SMILES [H]OP(=O)([O-])OP(=O)([O-])[O-]
EC numbers: 2.7.7.72 (CCA tRNA nucleotidyltransferase)

The same reaction in each source database:
- Rhea 14433: a tRNA precursor + 2 CTP + ATP = a tRNA with a 3' CCA end + 3 diphosphate
